Candidate Homo sapiens genes, from OCR of the figure and alias matching: TGFBR3, LAP, TGFBR2, TGFBR1, SPSB1, GRB2, MTOR, SRC, TRAF4, RHO, PARVA, ILK, UNK, LATS1, LATS2

Caption: Integrin, Hippo and TGF-β signaling pathways mediate mechanical stress signaling to the cell. (A) TGF-β is secreted out of cells in an inactive form. Activated TGF-β can upregulate ECM stiffness through fibroblast activation. (B) Mechanical signals are involved in TGF-β activation.The interaction of activated TGF-β and TGFBR mediated the transmembrane transduction of ECM mechanical signals, which is transduced via two pathways, Smad and non-Smad, thereby regulating myofibroblast differentiation and the stiffness of the ECM. Integrins can signal through pathways such as FAK, ILK and Hippo, and there is crosstalk with the TGF-β pathway.
Paper: Extracellular matrix stiffness—The central cue for skin fibrosis. Kang Wang, et al. Front Mol Biosci. 2023;10:1132353. PMC10031116, F5
Pathway figure: Extracellular matrix stiffness—The central cue for skin fibrosis
